# Uncharacterized mitochondrial carrier YIL006W (YIA6, YIL006W, UniProt P40556)

Organism: Saccharomyces cerevisiae S288C
Location: Mitochondrion inner membrane; Multi-pass membrane protein
General function: Involved in binding

## Metabolites
Adenosine monophosphate; NAD; Guanosine monophosphate; deamido-NAD(+); NAD(+); dAMP; dGMP

## Gene Ontology
Component: organelle membrane; organelle inner membrane; mitochondrial inner membrane; cell part; membrane
Function: binding; transporter activity
Process: transmembrane transport; establishment of localization; transport

## References
PMID 9169870, PMID 16847258